(GalNAc)1 (GlcNAc)1 (S)1
KEGG glycan G01750

## Properties
  Mass: 504.5
  Composition: (GalNAc)1 (GlcNAc)1 (S)1

## Classification
  Glycan epitopes [br08111.html]

## Cross-references
  CCSD
  :
  45003
  45013
  45014
  46426
  GlyTouCan:
  G18464VS
  JCGGDB:
  JCGG-STR007480
